2-aminogalactopyranose (cpd26069) in ModelSEED biochemistry

formula C6H14NO5, charge 1, mass 179.0; SMILES [NH3+][C@@H]1O[C@H](CO)[C@H](O)[C@H](O)[C@H]1O; InChIKey WCWOEQFAYSXBRK-FPRJBGLDSA-O

MetaCyc CPD0-1299

Formed in:
- H2O [inside] + ATP [inside] + 2-aminogalactopyranose [outside] => ADP [inside] + Phosphate [inside] + H+ [inside] + 2-aminogalactopyranose [inside] (rxn18442, EC 3.6.3.17)
- 2-aminogalactopyranose [outside] <=> 2-aminogalactopyranose [inside] (rxn29460)
- H+ [outside] + 2-aminogalactopyranose [outside] <=> H+ [inside] + 2-aminogalactopyranose [inside] (rxn29632)